Organism: Pseudomonas putida KT2440
Source: CollecTF

Repressed targets (21):
- PP_3901: site CTGTCTATGCATACAG at NC_002947.3:4415761-4415776, DNA-array expression analysis, EMSA, qRT-PCR [RNA], PMID 17933893; site GTACAAATGTGC at NC_002947.3:4415713-4415724, DNA-array expression analysis, EMSA, qRT-PCR [RNA], PMID 17933893
Operon PP_1125 to PP_1124
  - PP_1125: site GGGCTGGATATATTTTCAGTGT at NC_002947.3:1286576-1286597, DNA-array expression analysis, PSSM site search, PMID 17933893
  - PP_1124
Operon PP_1630 to PP_1629
  - PP_1630: site TACCTGTATAAGTAGCCAGTAT at NC_002947.3:1827081-1827102, DNA-array expression analysis, PSSM site search, PMID 17933893
  - PP_1629
- PP_1974: site CTACTGGCTAAATTTACAGCTG at NC_002947.3:2234846-2234867, DNA-array expression analysis, PSSM site search, PMID 17933893
- PP_2109: site ATGCTGTATATAAATACAGTGT at NC_002947.3:2405464-2405485, DNA-array expression analysis, PSSM site search, PMID 17933893
Operon PP_2142 to PP_2143
  - PP_2142: site GTACTGTATATAATTCCAGTCA at NC_002947.3:2445535-2445556, DNA-array expression analysis, PSSM site search, PMID 17933893; site TCACTGTACAAAAAGACAGAGC at NC_002947.3:2445516-2445537, DNA-array expression analysis, PSSM site search, PMID 17933893
  - PP_2143
Operon PP_2451 to PP_2452
  - PP_2451: site ATACTGTATGTGCATACAGCAA at NC_002947.3:2799000-2799021, DNA-array expression analysis, PSSM site search, PMID 17933893
  - PP_2452
Operon PP_2923 to PP_2924
  - PP_2923: site ATACTGTATGAATACTCAGTAT at NC_002947.3:3325116-3325137, DNA-array expression analysis, PSSM site search, PMID 17933893
  - PP_2924
Operon PP_3774 to PP_3773
  - PP_3774: site GTACTGTACGAATATACAGCTA at NC_002947.3:4300613-4300634, DNA-array expression analysis, PSSM site search, PMID 17933893
  - PP_3773
- PP_4019: site AACCTGTACATCCATCCAGATA at NC_002947.3:4530072-4530093, DNA-array expression analysis, PSSM site search, PMID 17933893
- PP_4729: site GTACTGTATAAATAACCAGACC at NC_002947.3:5378371-5378392, DNA-array expression analysis, PSSM site search, PMID 17933893
Operon PP_3116 to PP_3119
  - PP_3116: site GAGTACAAATGTGCT at NC_002947.3:3525535-3525549, EMSA, qRT-PCR [RNA], Site directed mutagenesis, PMID 15458417
  - PP_3117
  - PP_3118
  - PP_3119

Regulon: LexA regulon
Regulator gene: P0A153
